One subsystem of Published model mus_musculus, a genome-scale metabolic model of an organism that the file does not name: 22 reactions.
The model file names no subsystems; reactions are grouped by the subsystem or pathway that their identifiers have in BiGG, VMH, KEGG or MetaCyc, so a group may be only a fragment of its pathway.

- NADH + Folate => Tetrahydrofolate in the cytosol. 5,6,7,8-Tetrahydrofolate:NAD+ oxidoreductase, no gene assigned.
- ATP + Formate + Tetrahydrofolate => ADP + 10-Formyltetrahydrofolate in the cytosol. Formate:tetrahydrofolate ligase (ADP-forming), no gene assigned.
- H2O + 10-Formyltetrahydrofolate => NADPH + CO2 + H+ + Tetrahydrofolate in the cytosol. 1NA-formyltetrahydrofolate:NADP+ oxidoreductase, no gene assigned.
- H2O + 5,10-Methenyltetrahydrofolate <=> H+ + 10-Formyltetrahydrofolate in the cytosol. 5,1NA-Methenyltetrahydrofolate 5-hydrolase(decyclizing), no gene assigned.
- NADPH + Folate => Tetrahydrofolate in the cytosol. 5,6,7,8-Tetrahydrofolate:NADP+ oxidoreductase, no gene assigned.
- NAD+_mt [mitochondria] + 5,10-Methylenetetrahydrofolate_mt [mitochondria] <=> NADH_mt [cytosol] + H+_mt [cytosol] + 5,10-Methenyltetrahydrofolate_mt [mitochondria]. 5,1NA-methylenetetrahydrofolate:NAD+ oxidoreductase, no gene assigned.
- H2O_mt [cytosol] + 5,10-Methenyltetrahydrofolate_mt [mitochondria] <=> H+_mt [cytosol] + 10-Formyltetrahydrofolate_mt [mitochondria]. 5,1NA-Methenyltetrahydrofolate 5-hydrolase(decyclizing), no gene assigned.
- 10-Formyltetrahydrofolate_mt + L-Methionyl-tRNA_mt => Tetrahydrofolate_mt + N-Formylmethionyl-tRNA_mt in the mitochondria. 1NA-Formyltetrahydrofolate:L-methionyl-tRNA N-formyltransferase, no gene assigned.
- ATP_mt + Formate_mt + Tetrahydrofolate_mt => ADP_mt + Orthophosphate_mt + 10-Formyltetrahydrofolate_mt in the mitochondria. Formate:tetrahydrofolate ligase (ADP-forming), no gene assigned.
- H2O_mt [cytosol] + 5,10-Methenyltetrahydrofolate_mt [mitochondria] => 5-Formyltetrahydrofolate_mt [mitochondria]. S-Aminomethyldihydrolipoylprotein:(6S)-tetrahydrofolate, no gene assigned.
- 5,10-Methylenetetrahydrofolate <=> NADPH + H+ + 5,10-Methenyltetrahydrofolate in the cytosol. 5,1NA-methylenetetrahydrofolate:NADP+ oxidoreductase, no gene assigned.
- H2O + 5,10-Methenyltetrahydrofolate => 5-Formyltetrahydrofolate in the cytosol. S-Aminomethyldihydrolipoylprotein:(6S)-tetrahydrofolate, no gene assigned.
- ATP + 5-Formyltetrahydrofolate => ADP + 5,10-Methenyltetrahydrofolate in the cytosol. 5-Formyltetrahydrofolate cyclo-ligase (ADP-forming), no gene assigned.
- NH3 + 5,10-Methenyltetrahydrofolate => 5-Formiminotetrahydrofolate in the cytosol. 5-Formiminotetrahydrofolate ammonia-lyase (cyclizing), no gene assigned.
- H2O + 5,10-Methenyltetrahydrofolate + 5'-Phosphoribosylglycinamide => Tetrahydrofolate + 5'-Phosphoribosyl-N-formylglycinamide in the cytosol. rxn03005, no gene assigned.
- L-Glutamate + 5-Formyltetrahydrofolate => Tetrahydrofolate + N-Formyl-L-glutamate in the cytosol. 5-Formyltetrahydrofolate:L-glutamate N-formiminotransferase, no gene assigned.
- NADPH + H+ + 5,10-Methylenetetrahydrofolate => 5-Methyltetrahydrofolate in the cytosol. 5-methyltetrahydrofolate:NADP+ oxidoreductase, no gene assigned.
- NADH + H+ + Folate => Dihydrofolate in the cytosol. Dihydrofolate:NAD+ oxidoreductase, no gene assigned.
- NADH + H+ + Dihydrofolate => Tetrahydrofolate in the cytosol. 5,6,7,8-Tetrahydrofolate:NAD+ oxidoreductase, no gene assigned.
- NADPH + H+ + Dihydrofolate => Tetrahydrofolate in the cytosol. 5,6,7,8-Tetrahydrofolate:NADP+ oxidoreductase, no gene assigned.
- NADPH + H+ + Folate => Dihydrofolate in the cytosol. Dihydrofolate:NADP+ oxidoreductase, no gene assigned.
- NADH + H+ + 5,10-Methylenetetrahydrofolate => 5-Methyltetrahydrofolate in the cytosol. 5-methyltetrahydrofolate:NAD+ oxidoreductase, no gene assigned.

Subsystem: One carbon pool by folate